safracin A, safracin B biosynthetic gene cluster from Pseudomonas fluorescens (MIBiG BGC0000421)

Organism: Pseudomonas fluorescens (NCBI taxon 294)
Biosynthetic class: NRPS, Type I
Locus: AY061859.1
Annotation: completeness unknown, quality questionable.

Compounds
- safracin A: C28H36N4O6, 524.2635 Da; SMILES CC1=C(C(=C2[C@H]3[C@@H]4CC5=C([C@@H](N4C[C@H](N3C)CC2=C1)CNC(=O)[C@H](C)N)C(=O)C(=C(C5=O)C)OC)O)OC; bioactivity: cytotoxic; database ids pubchem:160293
- safracin B: C28H36N4O7, 540.2584 Da; SMILES CC1=C(OC)C(O)=C2[C@H]3[C@@H]4CC5=C(C(C(OC)=C(C)C5=O)=O)[C@H](CNC([C@@H](N)C)=O)N4C(O)[C@@H](CC2=C1)N3C; bioactivity: cytotoxic

Genes, in cluster order
- sfcJ (AAL33754.1; 509 aa, - strand): putative monooxygenase/hydroxylase. predicted role: biosynthetic, additional
- sfcI (AAL33755.1; 220 aa, - strand): putative methyltransferase. predicted role: biosynthetic, additional
- sfcA (AAL33756.1; 1004 aa, + strand): putative non-ribosomal peptide synthetase. predicted role: biosynthetic; domain order Condensation_LCL - AMP-binding - PCP
- sfcB (AAL33757.1; 1063 aa, + strand): putative non-ribosomal peptide synthetase. predicted role: biosynthetic; domain order Condensation_LCL - AMP-binding - PCP
- sfcC (AAL33758.1; 1432 aa, + strand): putative non-ribosomal peptide synthetase. predicted role: biosynthetic; domain order Condensation_LCL - AMP-binding - PCP - TD
- SacD (AAL33759.1; 350 aa, + strand): hypothetical protein
- sfcE (AAL33760.1; 61 aa, + strand): hypothetical protein. predicted role: biosynthetic, additional
- SacF (AAL33761.1; 355 aa, + strand): methyltransferase. predicted role: biosynthetic, additional
- SacG (AAL33762.1; 347 aa, + strand): putative methyltransferase. predicted role: biosynthetic, additional
- sfcH (AAL33763.1; 180 aa, + strand): conserved hypothetical protein

Assembly line
Modules named Unk have no recorded position, so they may be out of order or listed twice.
Module Unk01 on sfcA (NRPS type1): adenylation selecting glycine [Structure-based inference; Homology]
Module Unk02 on sfcB (NRPS type1): adenylation selecting glycine, 3-hydroxy-4-methoxyphenylalanine [Structure-based inference; Homology]
Module Unk03 on sfcC (NRPS type1): adenylation selecting 3-hydroxy-O-methyltyrosine [Structure-based inference; Homology]

References: PMID 15773985